Data on one enzyme class from the literature (BRENDA) (part 17 of 23)

Source tissue (continued):
- prostate cancer cell; Homo sapiens [Lim 2005, Flores 2010]
- RAW-264.7 cell; Mus musculus [Jhou 2009]
- retina; Mus musculus [Cheung 2008]
- retina (embryonic retinal cell culture, developmental expression analysis of Cdk5-p35, Cdk5-p35 localize in the stable region of turning growth cones in developing retina); Gallus gallus [Hahn 2005]
- RKO cell; Homo sapiens [Chen 2007]
- root; Helianthus tuberosus [Freeman 2003]
- SAOS-2 cell; Homo sapiens [Yang 2006]
- sarcoma cell; Homo sapiens [Khatib 1993]
- sciatic nerve; Rattus norvegicus [BRENDA reference 695204]
- seed; Arabidopsis thaliana [Harashima 2007]
- seedling; Arabidopsis thaliana [Gaamouche 2010]
- SH-SY5Y cell; Homo sapiens [Hisanaga 2003, Avraham 2007, Shu 2007, Ngompaza-Diarra 2012]
- shoot (apical meristem cells); Arabidopsis thaliana [Gaamouche 2010]
- shoot apex; Arabidopsis thaliana [Gaamouche 2010]
- SJSA-1 cell; Homo sapiens [Chen 2007]
- SK-BR-3 cell; Homo sapiens [Yamasaki 2007]
- skeletal muscle (low expression); Mus musculus [Wohlbold 2006]
- skin (low expression); Mus musculus [Wohlbold 2006]
- small intestine (low expression); Mus musculus [Wohlbold 2006]
- spinal cord; Mus musculus, Rattus norvegicus [Ino 1994, Takahashi 2003, Pareek 2006, BRENDA reference 695204]
- spinal cord (24hpf embryos); Danio rerio [Kanungo 2007]
- spinal cord (Cdk5 is colocalized with p35); Mus musculus [Pareek 2006]
- spleen (low expression); Mus musculus [Wohlbold 2006]
- stomach (low expression); Mus musculus [Wohlbold 2006]
- striatal neuron; Mus musculus, Rattus norvegicus [Anne 2007]
- SU-DHL-1 cell; Homo sapiens [Bonvini 2009]
- submandibular gland (p58 expression is elevated between day 14 and day 16 post coitus); Mus musculus [Kidd 1991]
- SUM-149PT cell; Homo sapiens [Liberal 2012]
- SW-480 cell; Homo sapiens [Chen 2007]
- SW-620 cell; Homo sapiens [Lee 2008]
- T-47D cell; Homo sapiens [Yamasaki 2007]
- TBY-2 cell; Nicotiana tabacum [Harashima 2007]
- testis; Carassius auratus, Mus musculus [Hirai 1992, Ino 1994]
- testis (CDK4 is low-level expressed and is detected only in the testes and fat body cells); Bombyx mori [Li 2016]
- testis (highest expression); Mus musculus [Wohlbold 2006]
- THP-1 cell; Homo sapiens [Albert 2014]
- thymus (high expression); Mus musculus [Wohlbold 2006]
- thyroid gland; Homo sapiens [Levedakou 1994]
- trachea (high expression level of CDK1); Bombyx mori [Li 2016]
- trachea (high expression level of CDK7); Bombyx mori [Li 2016]
- trachea (high expression level of CDK9); Bombyx mori [Li 2016]
- trachea (low expression level of CDC2L1); Bombyx mori [Li 2016]
- trachea (low expression level of CDK12); Bombyx mori [Li 2016]
- trigeminal ganglion; Mus musculus [Ino 1994]
- trigeminal nucleus (motor trigeminal nucleus); Mus musculus [Ino 1994]
- tuber; Helianthus tuberosus [Freeman 2003]
- U-87MG cell; Homo sapiens [North 2007]
- U2-OS cell; Homo sapiens [Enders 2006, North 2007, Cuomo 2011]
- vascular cell; Mus musculus, Homo sapiens, Rattus norvegicus [Andres 2004]
- vascular smooth muscle cell; Rattus norvegicus [Chan 2010]
- Vero cell; Chlorocebus aethiops [Habran 2005]
- WI-38 cell (embryonic lung cell line, infected with herpes simplex virus type 1, HSV-1, or an IPO- mutant 7134); Homo sapiens [Davido 2003]
- wing disc (high expression level of CDK1); Bombyx mori [Li 2016]
- wing disc (high expression level of CDK7); Bombyx mori [Li 2016]
- wing disc (high expression level of CDK9); Bombyx mori [Li 2016]
- wing disc (low expression level of CDC2L1); Bombyx mori [Li 2016]
- wing disc (low expression level of CDK12); Bombyx mori [Li 2016]
- Y-1 cell; Mus musculus [Lewis 2008]
- ZR-75-1 cell; Homo sapiens [den Hollander 2006]
- ZR75-1 cell; Homo sapiens [Liberal 2012]
- zygote (fertilized eggs); Gallus gallus [Hahn 2005]

Post-translational modification:
- p35 and cyclin B are ubiquitinated prior to degradation, proteasomal degradation of p35 is induced by phosphatase inhibitor okadaic acid, proteolytic patterns of p35 amd p39, overview; Mus musculus, Homo sapiens, Rattus norvegicus [Hisanaga 2003]
- the PEST degradation sequence determines the short half-life of cyclin enzyme cofactors; Homo sapiens [Van Dross 2005]
- acetylation (cellular GCN5 and P/CAF, members of the GCN5-related N-acetyltransferase family of histone acetyltransferases, regulate CDK9 function by specifically acetylating the catalytic core of the enzyme and, in particular, a lysine that is essential for ATP coordination and the phosphotransfer reaction); Homo sapiens [Sabo 2008]
- lipoprotein (membrane association of Cdk5 via myristoylation of p35); Mus musculus, Homo sapiens [Hisanaga 2010]
- phosphoprotein (CDK is inhibited by phosphorylation through somatic Wee1A in M phase); Homo sapiens [Watanabe 2005]
- phosphoprotein (CDK is phosphorylated by a CDK-activating kinase); eukaryota [Yang 2004]
- phosphoprotein (CDK is regulated by de-/phosphorylation); Mus musculus, Homo sapiens, Rattus norvegicus [Andres 2004]
- phosphoprotein (CDK11p110 is phosphorylated at Ser227 by the serine/threonine kinase CK2); Homo sapiens [Sachs 2003]
- phosphoprotein (CDK2 is activated by phosphorylation at Thr160 and cyclin binding); Homo sapiens [Harwell 2004]
- phosphoprotein (CDK2 is inhibited by phosphorylation at Y14 and/or Y15 in the glycine-rich loop causing opening of the substrate binding box and affects binding of ATP); Homo sapiens [Bartova 2005]
- phosphoprotein (CDK8 is activated by autophosphorylation. protein phosphatase 2A regulates CDK8 autophosphorylation); Homo sapiens [Rovnak 2012]
- phosphoprotein (Cdk1 is inhibited by phosphorylation at Thr15, removal of the phosphates by the Cdc25 phosphatase reactivates the enzyme); Homo sapiens [Sanchez 2003]
- phosphoprotein (Cdk2 is inactivated by phosphorylation on Tyr15, Activation of Chk1 leads to inactivation of Cdk2 by promoting phosphorylation-dependent turnover of the Cdkactivating phosphatase Cdc25A. Recombinant His-tagged Cdk2 phosphorylation at Tyr15 by recombinant GST-tagged Wee1 kinase); Homo sapiens [Liberal 2012]
- phosphoprotein (Cdk5 autophosphorylates at its cofactor p35 which activates the complex); Rattus norvegicus [Zhu 2005]
- phosphoprotein (Cdk5 contains all three phosphorylation sites corresponding to Thr14, Tyr15, and Thr161 in Cdk1, although Thr161 in Cdk1 is changed to Ser159 in Cdk5. Cdk5 is phosphorylated at Tyr15, Cdk1 is inhibited by Thr14/Tyr15 phosphorylation by the Wee1 family of kinases. A protein kinase purified from bovine thymus as a Thr14 kinase for Cdk1 and Cdk2 phosphorylates and inhibits Cdk5. Cdk5 does not require phosphorylation at Ser159 for activation. Cdk1 requires T-loop phosphorylation at Thr161 for activation); Homo sapiens [Hisanaga 2010]
- phosphoprotein (Cdk5 is phosphorylated); Mus musculus [Hisanaga 2010]
- phosphoprotein (Cdk5 is regulated by reversible phosphorylation); Homo sapiens [Kesavapany 2004]
- phosphoprotein (CdkB is deactivated by phosphorylation at a Tyr residue through Wee1, reactivating dephosphorylation is performed by Cdc25); Ostreococcus tauri [Corellou 2005]
- phosphoprotein (Fkh2p phosphorylation by Cdc28p is regulated by complex formation with Mcm1p and Ndd1p, and phosphorylation); Saccharomyces cerevisiae [Pic-Taylor 2004]
- phosphoprotein (T160 phosphorylation in the nucleus is essential for CDK2 activity); Homo sapiens [Flores 2010]
- phosphoprotein (Tyr and Thr residues are sites of phosphorylation and are important for regulating kinase activity); Trypanosoma brucei brucei [Mottram 1995]
- phosphoprotein (catalytic subunit, p34cdc2, of cdc2 kinase is controlled by phosphorylation--dephosphorylation reactions. Three phosphorylation sites are identified as Thr14, Tyr15 and Ser277. Phosphorylation of all four sites is cell cycle regulated. Thr14 and Tyr15 are phosphorylated maximally during G2 phase but dephosphorylated abruptly at the G2/M transition, concomitant with activation of p34cdc2 kinase. Phosphorylation of Thr14 and/or Tyr15 inhibits p34cdc2 kinase activity, in line with the location of these residues within the putative ATP binding site of the kinase. During M phase, p34cdc2 is also phosphorylated, but phosphorylation occurs on a Thr residue distinct from Thr14. Finally, phosphorylation of Ser277 peaks during G1 phase and drops markedly as cells progress through S phase); Gallus gallus [Krek 1991]
- phosphoprotein (in S/G2 phase of the cell cycle, Cdk1/Cdc2, upon binding of cyclin B, is phosphorylated and inactivated at T14, Y15, and T161 by protein kinases Wee1 and CAK, to activate the enzyme T14 and Y15 are dephosphorylated by phosphatase Cde25, the active enzyme is only phosphorylated at T161, release of cyclin B results in complete dephosphorylation of Cdk1/Cdc2, overview, Cdk5 binds p35 and is then activated by phosphorylation at T14, Y15, and S519, the bound p35 is also autophosphorylated by Cdk5-p35 at a single site, which induces ubiquitination and subsequent degradation of p35 in neurons, release of p35 leads to dephosphorylation of Cdk5, overview); Homo sapiens, Rattus norvegicus [Hisanaga 2003]
- phosphoprotein (in S/G2 phase of the cell cycle, Cdk1/Cdc2, upon binding of cyclin B, is phosphorylated and inactivated at T14, Y15, and T161 by protein kinases Wee1 and CAK, to activate the enzyme T14 and Y15 are dephosphorylated by phosphatase Cde25, the active enzyme is only phosphorylated at T161, release of cyclin B results in complete dephosphorylation of Cdk1/Cdc2, overview, Cdk5 binds p35 and is then activated by phosphorylation at T14, Y15, and S519, the bound p35 is also autophosphorylated by Cdk5-p35 at a single site, which induces ubiquitination and subsequent degradation of p35 in neurons, release of p35 leads to dephosphorylation of Cdk5, overview, cyclin E is bound to and autophosphorylated by Cdk2 leading to its degradation); Mus musculus [Hisanaga 2003]
- phosphoprotein (p34cdc2/cyclin B-dependent phosphorylation of NIMA during mitotic initiation); Aspergillus nidulans [Pu 1995b]
- phosphoprotein (p35 is degraded by the proteasome after stimulation of NMDA or kainate receptors and subsequent Ca2+/calmodulin-dependent phosphorylation of p35 by Cdk5, reduced p35 leads to inhibition of Cdk5); Mus musculus [Wei 2005]
- phosphoprotein (phosphorylation at Thr160 leads to inactivation and closed conformation); Homo sapiens [Johnson 1996]
- phosphoprotein (phosphorylation regulates the enzyme activity, cyclin activating kinase CAK phosphorylates Thr160 of cdk2 leading to activation of cdk2, phosphorylation increases substrate binding of cdk2 by 2fold); eukaryota [Adams Joseph 2003]
- phosphoprotein (regulation by de-/phosphorylation at Thr residues, overview, phosphorylation has both negative and positive regulating function, overview, CAK phoshorylates and activates cdc2 PK, cdk7 phosphorylates and activates CAK); eukaryota [Hunter 1995]
- phosphoprotein (regulation by phosphorylation of the activation loop, does not affect ATP binding, but enhances the phosphotransfer rate and the substrate binding); eukaryota [Adams 2001]
- phosphoprotein (the enzyme is phosphorylated on tyrosine as well as Ser and Thr residues in exponentially growing Schizosaccharomyces pombe. At mitosis, the level of pp34 phosphorylation on both Thr and Tyr residues decreases, site of Tyr phosphorylation in pp34 is Tyr15, tyrosine phosphorylation/dephosphorylation directly regulates pp34 function); Schizosaccharomyces pombe [Gould 1989]
- phosphoprotein (the enzyme performs autophosphorylation); Saccharomyces cerevisiae [Zhu 2000]
- phosphoprotein (two major phosphorylation sites are Tyr15 and Thr160. Additional phosphorylation probably occurs on Thr14. Phosphorylation at Thr160 is required for kinase activity. Phosphorylation at Thr14 and Tyr15 is inhibitory. CDK2 phosphorylation on Thr160 increases during S phase and G2, when CDK2 is most active. Phosphorylation on the inhibitory sites Thr14 and Tyr15 is also maximal during S phase and G2); Homo sapiens [Gu 1992]
- proteolytic modification (p35 is degraded by the proteasome after stimulation of NMDA or kainate receptors and subsequent Ca2+/calmodulin-dependent phosphorylation of p35 by Cdk5, p35 is cleaved to p25, reduced p35 leads to inhibition of Cdk5, overview); Mus musculus [Wei 2005]

Variants:
- a cdk-deficient mouse mutant lacks tau phosphorylation activity; Mus musculus [Takahashi 2003]
- a variant of human CDC2, that lacks 171 nucleotides corresponding to 57 amino acids, which compose most of the T-loop,is unable to complex with cyclin B1 and lacks histone H1 kinase activity. CDC2deltaT also fails to bind to the CDK inhibitor p21; Homo sapiens [Ohta 1998]
- an isoleucine to valine change in the PSTAIR region, and a proline to serine change at the C-terminal region of the protein p34 cause the p34 protein kinase to become inactivated and degraded in FT210 cells at the restrictive temperature, 39°C; Mus musculus [Th'ng 1990]
- construction and expression of a dominant negative CDK5 mutant inhibiting CDK5 activity in C2C12 cells; Mus musculus [Fu 2004]
- construction of CDK-null mutant mice; Mus musculus [Andres 2004]
- construction of Cdk5-knockout mutant mice that are embryonically lethal with very few viable at birth dying a few hours postpartum, p35 and p39 double-knockout mutant mice show a similar phenotype, the KO mice show higher ERK1/2 activity and increased neurofilament phosphorylation; Mus musculus [Kesavapany 2004]
- construction of PHOA and PHOB null mutant strains, deletion of PHOB causes no phenotype, while deletion of PHOA inhibits growth, a double null mutant shows defects in cell cycle and nuclear division and is lethal, overview, complementation of the double null mutant with expression of human CDK5; Aspergillus nidulans [Dou 2003]
- construction of mutant Cdk1-as1 with an enlarged ATP binding site; Saccharomyces cerevisiae [Loog 2005]
- construction of transgenic plants expressing a negative dominant mutant of CDKB1,1 leading to stimulation to exit the mitosis, and of plants overexpressing the transcription factor E2Fa-DPa, these plants show two different cell-specific phenotypes: some divide ectopically and others are stimulated to endocycle, overexpression of the negative dominant CDKB1,1 mutant increases the endoreduplication phenotype, overview; Arabidopsis thaliana [Boudolf 2004]
- construction of transgenic plants with transformed dominant negative allele (CDKA;1.N146) of CDKA;1. CDKA;1.N146 expression level in Arabidopsis thaliana affects meristem organization, the number of plants with multiple meristems is much higher in homozygous versus hemizygous PSTM:CDKA;1.N146 populations. The hemizygous PSTM:CDKA;1.N146 plants lose the typical malformed leaf phenotype of the homozygous plants, corresponding with a decrease in the CDKA;1.N146 expression level, and the number of plants with two or more rosettes is significantly reduced, phenotypes, overview; Arabidopsis thaliana [Gaamouche 2010]
- dominant active Cdk2 mutant, increased progesterone receptor activity in cells overexpressing the mutant; Homo sapiens [Moore 2007]
- dominant negative mutant Cdk2-dn, overexpression efficiently prevents etoposide-induced apoptotic cell death; Homo sapiens [Choi 2007]
- dominant negative mutant of CDK2, induction delays S phase progression in many cell types, is not relieved by treatment with potent checkpoint inhibitor caffeine; Homo sapiens [Enders 2006]
- enzyme contains a conserved threonine required for full activity; Homo sapiens [Fisher 1994]
- expression of dominant negative mutants of Cdks or of Cdk inhibitors p16 and p27 can protect cells against lactcystin-induced cell death; Rattus norvegicus [Rideout 2003]
- generation of human prostate cancer cells that are resistant to growth inhibition by 1,25-dihydroxyvitamin D3 but retain fully functional vitaminD receptors. These cells do not exhibit 1,25-dihydroxyvitamin D3-mediated cytoplasmic relocalization of CDK2; Homo sapiens [Flores 2010]
- generation of single mutations in K-cyclin cluster A and of several truncation mutants of the K-cyclin, overview. Inability to overcome a p16INK4a-dependent cell cycle inhibition in cells expressing each of the K-cyclin mutants resembling cyclin A; Human gammaherpesvirus 8 [Cuomo 2011]
- genetic analysis of diverse human cancers, overview; Homo sapiens [Vax 2003]
- loss of function of the non-null cdkc2/CDKC1 RNAi and cyct15/CYCT14 RNAi double mutants leads to complete resistance to cauliflower mosaic virus; Arabidopsis thaliana [Cui 2007]
- loss of p27KIP1 (or p21CIP) binding to the mutant cyclin D2-CDK complex. Mutagenesis of the isostructural residues in clusters A and B of the cellular cyclinD2 to resemble those of wild-type Kaposi sarcoma herpesvirus K-cyclin and investigated the impact of these alterations on the activity of the cellular cyclin; Homo sapiens [Cuomo 2011]
- loss-of-function mutation in the CDKA.1 gene, displays male gametophyte lethality, and produces bicellular pollen grains instead of the tricellular grains produced in wild-type plants; Arabidopsis thaliana [Harashima 2007]
- mutation of CDK4 can create a tumor-specific antigen and can disrupt the cell-cycle regulation exerted by the tumor suppressor p16INK4a; Homo sapiens [Wolfel 1995]
- mutation of Thr199 inhibits NIMA beta-casein kinase activity and abolishes its in vivo function; Aspergillus nidulans [Pu 1995b]
- mutation of this residue severely reduces activity; Homo sapiens [Fisher 1994]
- naturally occurring V717I mutation of the amyloid precursor protein APP in a CT100 fragment of organisms with Alzheimer's disease leads to augmented age-dependent tau phosphorylation, followed by increased activation status of mitogen-activated protein kinase family members, e.g. ERK1/2, p38, and c-Jun NH2-terminal kinase, compared to the wild-type organism, naturally occurring V337M mutation of tau protein of patients suffering from Alzheimer's disease leads to age-dependent memory deficits; Homo sapiens [Lambourne 2005]
- null mutant mice show lower phosphatidylinositol 3-kinase activity and phosphorylation of Akt in brain compared to wild-type mice; Mus musculus [Li 2003b]
- p35 null mutant mice have a longer threshold for long term potentiation, overview; Mus musculus [Wei 2005]
- partial C-terminal deletion of NIMA generates a highly toxic kinase although the kinase domain alone is not toxic; Aspergillus nidulans [Pu 1995a]
- transient overexpression of R2 CDK in Nicotiana tabacum leaf explants results in the first 7 days in increased callus formation in absence of cytokinin, later the cell differentiation is no longer influenced, the phenotype is enhanced by co-expression of cyclin H; Oryza sativa [Yamaguchi 2003]

Enzyme: EC 2.7.11.22: cyclin-dependent kinase.

References:
[Hunter 1995] Hunter, T. Protein kinases and phosphatases: the yin and yang of protein phosphorylation and signaling (1995), Cell, 80, 225-236.
[Johnson 1996] Johnson, L.N.; Noble, M.E.M.; Owen, D.J. Active and inactive protein kinases: structural basis for regulation (1996), Cell, 85, 149-158.
[Adams Joseph 2003] Adams Joseph, A. Activation loop phosphorylation and catalysis in protein kinases: is there functional evidence for the autoinhibitor model? (2003), Biochemistry, 42, 601-607.
[Adams 2001] Adams, J.A. Kinetic and catalytic mechanisms of protein kinases (2001), Chem. Rev., 101, 2271-2290.
[Gould 1989] Gould, K.L.; Nurse, P. Tyrosine phosphorylation of the fission yeast cdc2+ protein kinase regulates entry into mitosis (1989), Nature, 342, 39-45.
[Ohta 1998] Ohta, T.; Okamoto, K.; Isohashi, F.; Shibata, K.; Fukuda, M.; Yamaguchi, S.; Xiong, Y. T-loop deletion of CDC2 from breast cancer tissues eliminates binding to cyclin B1 and cyclin-dependent kinase inhibitor p21 (1998), Cancer Res., 58, 1095-1098.
[Th'ng 1990] Th'ng, J.P.; Wright, P.S.; Hamaguchi, J.; Lee, M.G.; Norbury, C.J.; Nurse, P.; Bradbury, E.M. The FT210 cell line is a mouse G2 phase mutant with a temperature-sensitive CDC2 gene product (1990), Cell, 63, 313-324.
[Wolfel 1995] Wolfel, T.; Hauer, M.; Schneider, J.; Serrano, M.; Wolfel, C.; Klehmann-Hieb, E.; De Plaen, E.; Hankeln, T.; Meyer zum Buschenfelde, K.H.; Beach, D. A p16INK4a-insensitive CDK4 mutant targeted by cytolytic T lymphocytes in a human melanoma (1995), Science, 269, 1281-1284.
[Khatib 1993] Khatib, Z.A.; Matsushime, H.; Valentine, M.; Shapiro, D.N.; Sherr, C.J.; Look, A.T. Coamplification of the CDK4 gene with MDM2 and GLI in human sarcomas (1993), Cancer Res., 53, 5535-5541.
[Krek 1991] Krek, W.; Nigg, E.A. Differential phosphorylation of vertebrate p34cdc2 kinase at the G1/S and G2/M transitions of the cell cycle: identification of major phosphorylation sites (1991), EMBO J., 10, 305-316.
[Kidd 1991] Kidd, V.J.; Luo, W.; Xiang, J.L.; Tu, F.; Easton, J.; McCune, S.; Snead, M.L. Regulated expression of a cell division control-related protein kinase during development (1991), Cell Growth Differ., 2, 85-93.
[Gu 1992] Gu, Y.; Rosenblatt, J.; Morgan, D.O. Cell cycle regulation of CDK2 activity by phosphorylation of Thr160 and Tyr15 (1992), EMBO J., 11, 3995-4005.
[Mottram 1995] Mottram, J.C.; Smith, G. A family of trypanosome cdc2-related protein kinases (1995), Gene, 162, 147-152.
[Hirai 1992] Hirai, T.; Yamashita, M.; Yoshikuni, M.; Tokumoto, T.; Kajiura, H.; Sakai, N.; Nagahama, Y. Isolation and characterization of goldfish cdk2, a cognate variant of the cell cycle regulator cdc2 (1992), Dev. Biol., 152, 113-120.
[Ino 1994] Ino, H.; Ishizuka, T.; Chiba, T.; Tatibana, M. Expression of CDK5 (PSSALRE kinase), a neural cdc2-related protein kinase, in the mature and developing mouse central and peripheral nervous systems (1994), Brain Res., 661, 196-206.
[Levedakou 1994] Levedakou, E.N.; He, M.; Baptist, E.W.; Craven, R.J.; Cance, W.G.; Welcsh, P.L.; Simmons, A.; Naylor, S.L.; Leach, R.J.; Lewis, T.B.; et al. Two novel human serine/threonine kinases with homologies to the cell cycle regulating Xenopus MO15, and NIMA kinases: cloning and characterization of their expression pattern (1994), Oncogene, 9, 1977-1988.
[Fisher 1994] Fisher, R.P.; Morgan, D.O. A novel cyclin associates with MO15/CDK7 to form the CDK-activating kinase (1994), Cell, 78, 713-724.
[Pu 1995a] Pu, R.T.; Osmani, S.A. Mitotic destruction of the cell cycle regulated NIMA protein kinase of Aspergillus nidulans is required for mitotic exit (1995), EMBO J., 14, 995-1003.
[Pu 1995b] Pu, R.T.; Xu, G.; Wu, L.; Vierula, J.; O'Donnell, K.; Ye, X.S.; Osmani, S.A. Isolation of a functional homolog of the cell cycle-specific NIMA protein kinase of Aspergillus nidulans and functional analysis of conserved residues (1995), J. Biol. Chem., 270, 18110-18116.
[Takahashi 2003] Takahashi, S.; Saito, T.; Hisanaga, S.; Pant, H.C.; Kulkarni, A.B. Tau phosphorylation by cyclin-dependent kinase 5/p39 during brain development reduces its affinity for microtubules (2003), J. Biol. Chem., 278, 10506-10515.
[Lambourne 2005] Lambourne, S.L.; Sellers, L.A.; Bush, T.G.; Choudhury, S.K.; Emson, P.C.; Suh, Y.H.; Wilkinson, L.S. Increased tau phosphorylation on mitogen-activated protein kinase consensus sites and cognitive decline in transgenic models for Alzheimer's disease and FTDP-17: evidence for distinct molecular processes underlying tau abnormalities (2005), Mol. Cell. Biol., 25, 278-293.
[Zhu 2000] Zhu, H.; Klemic, J.F.; Chang, S.; Bertone, P.; Casamayor, A.; Klemic, K.G.; Smith, D.; Gerstein, M.; Reed, M.A.; Snyder, M. Analysis of yeast protein kinases using protein chips (2000), Nat. Genet., 26, 283-289.
[Sachs 2003] Sachs, N.A.; Vaillancourt, R.R. Cyclin-dependent kinase 11p110 activity in the absence of CK2 (2003), Biochim. Biophys. Acta, 1624, 98-108.
[Kesavapany 2004] Kesavapany, S.; Li, B.S.; Amin, N.; Zheng, Y.L.; Grant, P.; Pant, H.C. Neuronal cyclin-dependent kinase 5: role in nervous system function and its specific inhibition by the Cdk5 inhibitory peptide (2004), Biochim. Biophys. Acta, 1697, 143-153.
[Yang 2004] Yang, L.; MacLellan, W.R.; Han, Z.; Weiss, J.N.; Qu, Z. Multisite phosphorylation and network dynamics of cyclin-dependent kinase signaling in the eukaryotic cell cycle (2004), Biophys. J., 86, 3432-3443.
[Andres 2004] Andres, V. Control of vascular cell proliferation and migration by cyclin-dependent kinase signalling: new perspectives and therapeutic potential (2004), Cardiovasc. Res., 63, 11-21.
[Dou 2003] Dou, X.; Wu, D.; An, W.; Davies, J.; Hashmi, S.B.; Ukil, L.; Osmani, S.A. The PHOA and PHOB cyclin-dependent kinases perform an essential function in Aspergillus nidulans (2003), Genetics, 165, 1105-1115.
[Li 2003b] Li, B.S.; Ma, W.; Jaffe, H.; Zheng, Y.; Takahashi, S.; Zhang, L.; Kulkarni, A.B.; Pant, H.C. Cyclin-dependent kinase-5 is involved in neuregulin-dependent activation of phosphatidylinositol 3-kinase and Akt activity mediating neuronal survival (2003), J. Biol. Chem., 278, 35702-35709.
[Harwell 2004] Harwell, R.M.; Mull, B.B.; Porter, D.C.; Keyomarsi, K. Activation of cyclin-dependent kinase 2 by full length and low molecular weight forms of cyclin E in breast cancer cells (2004), J. Biol. Chem., 279, 12695-12705.
[Habran 2005] Habran, L.; Bontems, S.; Di Valentin, E.; Sadzot-Delvaux, C.; Piette, J. Varicella-Zoster Virus IE63 Protein Phosphorylation by Roscovitine-sensitive Cyclin-dependent Kinases Modulates Its Cellular Localization and Activity (2005), J. Biol. Chem., 280, 29135-29143.
[Vax 2003] Vax, V.V.; Bibi, R.; Diaz-Cano, S.; Gueorguiev, M.; Kola, B.; Borboli, N.; Bressac-de Paillerets, B.; Walker, G.J.; Dedov, II; Grossman, A.B.; Korbonits, M. Activating point mutations in cyclin-dependent kinase 4 are not seen in sporadic pituitary adenomas, insulinomas or Leydig cell tumours (2003), J. Endocrinol., 178, 301-310.
[Freeman 2003] Freeman, D.; Riou-Khamlichi, C.; Oakenfull, E.A.; Murray, J.A. Isolation, characterization and expression of cyclin and cyclin-dependent kinase genes in Jerusalem artichoke (Helianthus tuberosus L.) (2003), J. Exp. Bot., 54, 303-308.
[Van Dross 2005] Van Dross, R.; Yao, S.; Asad, S.; Westlake, G.; Mays, D.J.; Barquero, L.; Duell, S.; Pietenpol, J.A.; Browning, P.J. Constitutively active K-cyclin/cdk6 kinase in Kaposi sarcoma-associated herpesvirus-infected cells (2005), J. Natl. Cancer Inst., 97, 656-666.
[Wei 2005] Wei, F.Y.; Tomizawa, K.; Ohshima, T.; Asada, A.; Saito, T.; Nguyen, C.; Bibb, J.A.; Ishiguro, K.; Kulkarni, A.B.; Pant, H.C.; Mikoshiba, K.; Matsui, H.; Hisanaga, S. Control of cyclin-dependent kinase 5 (Cdk5) activity by glutamatergic regulation of p35 stability (2005), J. Neurochem., 93, 502-512.
[Zhu 2005] Zhu, Y.S.; Saito, T.; Asada, A.; Maekawa, S.; Hisanaga, S. Activation of latent cyclin-dependent kinase 5 (Cdk5)-p35 complexes by membrane dissociation (2005), J. Neurochem., 94, 1535-1545.
[Rideout 2003] Rideout, H.J.; Wang, Q.; Park, D.S.; Stefanis, L. Cyclin-dependent kinase activity is required for apoptotic death but not inclusion formation in cortical neurons after proteasomal inhibition (2003), J. Neurosci., 23, 1237-1245.
[Davido 2003] Davido, D.J.; Von Zagorski, W.F.; Maul, G.G.; Schaffer, P.A. The differential requirement for cyclin-dependent kinase activities distinguishes two functions of herpes simplex virus type 1 ICP0 (2003), J. Virol., 77, 12603-12616.
[Sanchez 2003] Sanchez, V.; McElroy, A.K.; Spector, D.H. Mechanisms governing maintenance of Cdk1/cyclin B1 kinase activity in cells infected with human cytomegalovirus (2003), J. Virol., 77, 13214-13224.
[Pic-Taylor 2004] Pic-Taylor, A.; Darieva, Z.; Morgan, B.A.; Sharrocks, A.D. Regulation of cell cycle-specific gene expression through cyclin-dependent kinase-mediated phosphorylation of the forkhead transcription factor Fkh2p (2004), Mol. Cell. Biol., 24, 10036-10046.
[Loog 2005] Loog, M.; Morgan, D.O. Cyclin specificity in the phosphorylation of cyclin-dependent kinase substrates (2005), Nature, 434, 104-108.
[Hahn 2005] Hahn, C.M.; Kleinholz, H.; Koester, M.P.; Grieser, S.; Thelen, K.; Pollerberg, G.E. Role of cyclin-dependent kinase 5 and its activator P35 in local axon and growth cone stabilization (2005), Neuroscience, 134, 449-465.
[Hisanaga 2003] Hisanaga, S.; Saito, T. The regulation of cyclin-dependent kinase 5 activity through the metabolism of p35 or p39 Cdk5 activator (2003), Neurosignals, 12, 221-229.
[Boudolf 2004] Boudolf, V.; Vlieghe, K.; Beemster, G.T.; Magyar, Z.; Torres Acosta, J.A.; Maes, S.; Van Der Schueren, E.; Inze, D.; De Veylder, L. The plant-specific cyclin-dependent kinase CDKB1;1 and transcription factor E2Fa-DPa control the balance of mitotically dividing and endoreduplicating cells in Arabidopsis (2004), Plant Cell, 16, 2683-2692.
[Corellou 2005] Corellou, F.; Camasses, A.; Ligat, L.; Peaucellier, G.; Bouget, F.Y. Atypical regulation of a green lineage-specific B-type cyclin-dependent kinase (2005), Plant Physiol., 138, 1627-1636.
[Yamaguchi 2003] Yamaguchi, M.; Kato, H.; Yoshida, S.; Yamamura, S.; Uchimiya, H.; Umeda, M. Control of in vitro organogenesis by cyclin-dependent kinase activities in plants (2003), Proc. Natl. Acad. Sci. USA, 100, 8019-8023.
[Fu 2004] Fu, A.K.; Fu, W.Y.; Ng, A.K.; Chien, W.W.; Ng, Y.P.; Wang, J.H.; Ip, N.Y. Cyclin-dependent kinase 5 phosphorylates signal transducer and activator of transcription 3 and regulates its transcriptional activity (2004), Proc. Natl. Acad. Sci. USA, 101, 6728-6733.
[Watanabe 2005] Watanabe, N.; Arai, H.; Iwasaki, J.i.; Shiina, M.; Ogata, K.; Hunter, T.; Osada, H. Cyclin-dependent kinase (CDK) phosphorylation destabilizes somatic wee1 via multiple pathways (2005), Proc. Natl. Acad. Sci. USA, 102, 11663-11668.
[Lim 2005] Lim, J.T.; Mansukhani, M.; Weinstein, I.B. Cyclin-dependent kinase 6 associates with the androgen receptor and enhances its transcriptional activity in prostate cancer cells (2005), Proc. Natl. Acad. Sci. USA, 102, 5156-5161.
[Bartova 2005] Bartova, I.; Otyepka, M.; Kriz, Z.; Koca, J. The mechanism of inhibition of the cyclin-dependent kinase-2 as revealed by the molecular dynamics study on the complex CDK2 with the peptide substrate HHASPRK (2005), Protein Sci., 14, 445-451.
[Choi 2007] Choi, J.S.; Shin, S.; Jin, Y.H.; Yim, H.; Koo, K.T.; Chun, K.H.; Oh, Y.T.; Lee, W.H.; Lee, S.K. Cyclin-dependent protein kinase 2 activity is required for mitochondrial translocation of Bax and disruption of mitochondrial transmembrane potential during etoposide-induced apoptosis (2007), Apoptosis, 12, 1229-1241.
[Yang 2006] Yang, H.S.; Hinds, P.W. Phosphorylation of ezrin by cyclin-dependent kinase 5 induces the release of Rho GDP dissociation inhibitor to inhibit Rac1 activity in senescent cells (2006), Cancer Res., 66, 2708-2715.
[den Hollander 2006] den Hollander, P.; Kumar, R. Dynein light chain 1 contributes to cell cycle progression by increasing cyclin-dependent kinase 2 activity in estrogen-stimulated cells (2006), Cancer Res., 66, 5941-5949.
[Wohlbold 2006] Wohlbold, L.; Larochelle, S.; Liao, J.C.; Livshits, G.; Singer, J.; Shokat, K.M.; Fisher, R.P. The cyclin-dependent kinase (CDK) family member PNQALRE/CCRK supports cell proliferation but has no intrinsic CDK-activating kinase (CAK) activity (2006), Cell Cycle, 5, 546-554.
[Enders 2006] Enders, G.H.; Maude, S.L. Traffic safety for the cell: influence of cyclin-dependent kinase activity on genomic stability (2006), Gene, 371, 1-6.
[Avraham 2007] Avraham, E.; Rott, R.; Liani, E.; Szargel, R.; Engelender, S. Phosphorylation of Parkin by the cyclin-dependent kinase 5 at the linker region modulates its ubiquitin-ligase activity and aggregation (2007), J. Biol. Chem., 282, 12842-12850.
[Yamasaki 2007] Yamasaki, F.; Zhang, D.; Bartholomeusz, C.; Sudo, T.; Hortobagyi, G.N.; Kurisu, K.; Ueno, N.T. Sensitivity of breast cancer cells to erlotinib depends on cyclin-dependent kinase 2 activity (2007), Mol. Cancer Ther., 6, 2168-2177.
[Kanungo 2007] Kanungo, J.; Li, B.S.; Goswami, M.; Zheng, Y.L.; Ramchandran, R.; Pant, H.C. Cloning and characterization of zebrafish (Danio rerio) cyclin-dependent kinase 5 (2007), Neurosci. Lett., 412, 233-238.
[Harashima 2007] Harashima, H.; Shinmyo, A.; Sekine, M. Phosphorylation of threonine 161 in plant cyclin-dependent kinase A is required for cell division by activation of its associated kinase (2007), Plant J., 52, 435-448.
[Pareek 2006] Pareek, T.K.; Keller, J.; Kesavapany, S.; Pant, H.C.; Iadarola, M.J.; Brady, R.O.; Kulkarni, A.B. Cyclin-dependent kinase 5 activity regulates pain signaling (2006), Proc. Natl. Acad. Sci. USA, 103, 791-796.
[Shu 2007] Shu, F.; Lv, S.; Qin, Y.; Ma, X.; Wang, X.; Peng, X.; Luo, Y.; Xu, B.E.; Sun, X.; Wu, J. Functional characterization of human PFTK1 as a cyclin-dependent kinase (2007), Proc. Natl. Acad. Sci. USA, 104, 9248-9253.
[Moore 2007] Moore, N.L.; Narayanan, R.; Weigel, N.L. Cyclin dependent kinase 2 and the regulation of human progesterone receptor activity (2007), Steroids, 72, 202-209.
[Chen 2007] Chen, S.; Chen, L.; Le, N.T.; Zhao, C.; Sidduri, A.; Lou, J.P.; Michoud, C.; Portland, L.; Jackson, N.; Liu, J.J.; Konzelmann, F.; Chi, F.; Tovar, C.; Xiang, Q.; Chen, Y.; Wen, Y.; Vassilev, L.T. Synthesis and activity of quinolinyl-methylene-thiazolinones as potent and selective cyclin-dependent kinase 1 inhibitors (2007), Bioorg. Med. Chem. Lett., 17, 2134-2138.
[Lee 2008] Lee, J.; Choi, H.; Kim, K.H.; Jeong, S.; Park, J.W.; Baek, C.S.; Lee, S.H. Synthesis and biological evaluation of 3,5-diaminoindazoles as cyclin-dependent kinase inhibitors (2008), Bioorg. Med. Chem. Lett., 18, 2292-2295.
[North 2007] North, B.J.; Verdin, E. Mitotic regulation of SIRT2 by cyclin-dependent kinase 1-dependent phosphorylation (2007), J. Biol. Chem., 282, 19546-19555.
[Anne 2007] Anne, S.L.; Saudou, F.; Humbert, S. Phosphorylation of huntingtin by cyclin-dependent kinase 5 is induced by DNA damage and regulates wild-type and mutant huntingtin toxicity in neurons (2007), J. Neurosci., 27, 7318-7328.
[Cheung 2008] Cheung, Z.H.; Gong, K.; Ip, N.Y. Cyclin-dependent kinase 5 supports neuronal survival through phosphorylation of Bcl-2 (2008), J. Neurosci., 28, 4872-4877.
[Sabo 2008] Sabo, A.; Lusic, M.; Cereseto, A.; Giacca, M. Acetylation of conserved lysines in the catalytic core of cyclin-dependent kinase 9 inhibits kinase activity and regulates transcription (2008), Mol. Cell. Biol., 28, 2201-2212.
[Lewis 2008] Lewis, A.E.; Rusten, M.; Hoivik, E.A.; Vikse, E.L.; Hansson, M.L.; Wallberg, A.E.; Bakke, M. Phosphorylation of steroidogenic factor 1 is mediated by cyclin-dependent kinase 7 (2008), Mol. Endocrinol., 22, 91-104.
[Cui 2007] Cui, X.; Fan, B.; Scholz, J.; Chen, Z. Roles of Arabidopsis cyclin-dependent kinase C complexes in cauliflower mosaic virus infection, plant growth, and development (2007), Plant Cell, 19, 1388-1402.
[BRENDA reference 695204] BRENDA reference 695204 
[Jhou 2009] Jhou, R.S.; Sun, K.H.; Sun, G.H.; Wang, H.H.; Chang, C.I.; Huang, H.C.; Lu, S.Y.; Tang, S.J. Inhibition of cyclin-dependent kinases by olomoucine and roscovitine reduces lipopolysaccharide-induced inflammatory responses via down-regulation of nuclear factor kappaB (2009), Cell Prolif., 42, 141-149.
[Bonvini 2009] Bonvini, P.; Zorzi, E.; Mussolin, L.; Monaco, G.; Pigazzi, M.; Basso, G.; Rosolen, A. The effect of the cyclin-dependent kinase inhibitor flavopiridol on anaplastic large cell lymphoma cells and relationship with NPM-ALK kinase expression and activity (2009), Haematologica, 94, 944-955.
[Chan 2010] Chan, K.C.; Ho, H.H.; Peng, C.H.; Lan, K.P.; Lin, M.C.; Chen, H.M.; Wang, C.J. Polyphenol-rich extract from mulberry leaf inhibits vascular smooth muscle cell proliferation involving upregulation of p53 and inhibition of cyclin-dependent kinase (2010), J. Agric. Food Chem., 58, 2536-2542.
[Flores 2010] Flores, O.; Wang, Z.; Knudsen, K.E.; Burnstein, K.L. Nuclear targeting of cyclin-dependent kinase 2 reveals essential roles of cyclin-dependent kinase 2 localization and cyclin E in vitamin D-mediated growth inhibition (2010), Endocrinology, 151, 896-908.
[Ngompaza-Diarra 2012] Ngompaza-Diarra, J.; Bettayeb, K.; Gresh, N.; Meijer, L.; Oumata, N. Synthesis and biological evaluation of selective and potent cyclin-dependent kinase inhibitors (2012), Eur. J. Med. Chem., 56, 210-216.
[Cuomo 2011] Cuomo, M.E.; Platt, G.M.; Pearl, L.H.; Mittnacht, S. Cyclin-cyclin-dependent kinase regulatory response is linked to substrate recognition (2011), J. Biol. Chem., 286, 9713-9725.
[Hisanaga 2010] Hisanaga, S.; Endo, R. Regulation and role of cyclin-dependent kinase activity in neuronal survival and death (2010), J. Neurochem., 115, 1309-1321.
[Rovnak 2012] Rovnak, J.; Brewster, C.D.; Quackenbush, S.L. Retroviral cyclin enhances cyclin-dependent kinase-8 activity (2012), J. Virol., 86, 5742-5751.
[Gaamouche 2010] Gaamouche, T.; Manes, C.L.; Kwiatkowska, D.; Berckmans, B.; Koumproglou, R.; Maes, S.; Beeckman, T.; Vernoux, T.; Doonan, J.H.; Traas, J.; Inze, D.; De Veylder, L. Cyclin-dependent kinase activity maintains the shoot apical meristem cells in an undifferentiated state (2010), Plant J., 64, 26-37.
[Liberal 2012] Liberal, V.; Martinsson-Ahlzen, H.S.; Liberal, J.; Spruck, C.H.; Widschwendter, M.; McGowan, C.H.; Reed, S.I. Cyclin-dependent kinase subunit (Cks) 1 or Cks2 overexpression overrides the DNA damage response barrier triggered by activated oncoproteins (2012), Proc. Natl. Acad. Sci. USA, 109, 2754-2759.
[Albert 2014] Albert, T.K.; Rigault, C.; Eickhoff, J.; Baumgart, K.; Antrecht, C.; Klebl, B.; Mittler, G.; Meisterernst, M. Characterization of molecular and cellular functions of the cyclin-dependent kinase CDK9 using a novel specific inhibitor (2014), Br. J. Pharmacol., 171, 55-68.
[Li 2016] Li, Y.; Jiang, F.; Shi, X.; Liu, X.; Yang, H.; Zhang, Z. Identification and characterization of the cyclin-dependent kinases gene family in silkworm, Bombyx mori (2016), DNA Cell Biol., 35, 13-23 .